MNXR115421: DNA-3-methyladenine glycosylase II

Reaction: an alkylated DNA + H2O = a DNA containing an apurinic/apyrimidinic site + an alkylated nucleobase
Not balanced or not checked.
Compounds:
- an alkylated DNA (MNXM729196; metacycM:Alkylated-DNAs), C15H21O19P4*5, charge -4, SMILES [*]OP(=O)([O-])OC[C@H]1O[C@@H]([*])C[C@@H]1OP(=O)([O-])OC[C@H]1O[C@@H]([*])C[C@@H]1OP(=O)([O-])OC[C@H]1O[C@@H]([*])C[C@@H]1OP(=O)([O-])O[*]
- H2O (WATER; mnx:WATER), H2O, charge 0, SMILES [H]O[H]
- a DNA containing an apurinic/apyrimidinic site (MNXM738920; metacycM:DNA-containing-abasic-Sites), C15H22O20P4*4, charge -4, SMILES [*]OP(=O)([O-])OC[C@H]1O[C@@H]([*])C[C@@H]1OP(=O)([O-])OC[C@H]1O[C@@H](O)C[C@@H]1OP(=O)([O-])OC[C@H]1O[C@@H]([*])C[C@@H]1OP(=O)([O-])O[*]
- an alkylated nucleobase (MNXM97903; metacycM:Alkylated-Bases)
EC numbers: 3.2.2.21 (DNA-3-methyladenine glycosylase II)

The same reaction in each source database:
- MetaCyc 3.2.2.21-RXN: an alkylated DNA + H2O => a DNA containing an apurinic/apyrimidinic site + an alkylated nucleobase
